St6gal1
Organism: Mus musculus
Protein name: Beta-galactoside alpha-2,6-sialyltransferase 1

Receptors in cell-cell communication lists:
Cd22 (B-cell receptor CD22): listed by CellTalkDB, ConnectomeDB2025, LIANA mouse consensus; inferred from the human pair; PMID 1717156
Egfr (Epidermal growth factor receptor): listed by ConnectomeDB2025, LIANA mouse consensus; inferred from the human pair; PMID 29402301